EC 3.1.3.103: 3-deoxy-D-glycero-D-galacto-nonulopyranosonate 9-phosphatase

Reaction catalysed:
- 3-deoxy-D-glycero-beta-D-galacto-non-2-ulopyranosonate 9-phosphate + H2O = 3-deoxy-D-glycero-beta-D-galacto-non-2-ulopyranosonate + phosphate
Other names: 2-keto-3-deoxy-D-glycero-D-galacto-non-2-ulopyranosonate-9-phosphate phosphatase
Comments:
- The enzyme, characterized from the bacterium Bacteroides thetaiotaomicron, is part of the biosynthesis pathway of the sialic acid 3-deoxy-D-glycero-beta-D-galacto-non-2-ulopyranosonate (Kdn).
- Kdn is abundant in extracellular glycoconjugates of lower vertebrates such as fish and amphibians, but is also found in the capsular polysaccharides of bacteria that belong to the Bacteroides genus.
Class: Hydrolases (EC 3.-.-.-) > Acting on ester bonds (EC 3.1.-.-) > Phosphoric monoester hydrolases (EC 3.1.3.-)
Rhea reactions: 3-deoxy-D-glycero-beta-D-galacto-non-2-ulopyranosonate 9-phosphate + H2O = 3-deoxy-D-glycero-beta-D-galacto-non-2-ulopyranosonate + phosphate (RHEA:49216)
Cofactors recorded on its proteins: Mg(2+) (1)

Swiss-Prot proteins (1 in 1 organisms):
- Bacteroides thetaiotaomicron (strain ATCC 29148 / DSM 2079 / JCM 5827 / CCUG 10774 / NCTC 10582 / VPI-5482 / E50): BT_1713 (Q8A712)
